Reaction: Succinyl-CoA + Acetoacetate <-> Succinate + Acetoacetyl-CoA (SABIO-RK)
Pathways: Butanoate metabolism; Metabolic pathways; Synthesis and degradation of ketone bodies; Valine, leucine and isoleucine degradation
KEGG Reaction: R00410
MetaNetX Reaction: MNXR102148
Rhea Reaction: 25480
MetaCyc Reaction: RXNI-2

Acetobacter aceti: succinyl-CoA:acetate CoA-transferase (EC 2.8.3.18).
  - Succinyl-CoA + Acetoacetate => Acetoacetyl-CoA + Succinate; rate law Michaelis-Menten; recombinant; pH 8, 25 °C; kcat/Km(Acetoacetate) 280 ± 40 M^-1 s^-1, kcat 36.5 ± 2.6 s^-1, concentration(Succinyl-CoA) 0.0002 M, Km(Acetoacetate) 0.13 ± 0.014 M
Acetobacter aceti: succinyl-CoA:acetate CoA-transferase (EC 2.8.3.18), B3EY95. Source: Crystal structures of Acetobacter aceti succinyl-coenzyme A (CoA):acetate CoA-transferase reveal specificity determinants and illustrate the mechanism used by class I CoA-transferases (PMID 23030530).
  - Succinyl-CoA + Acetoacetate => Succinate + Acetoacetyl-CoA; rate law Michaelis-Menten; recombinant; pH 8, 25 °C; concentration(Succinyl-CoA) 0.0002 M, kcat 37 s^-1, kcat/Km(Acetoacetate) 280 M^-1 s^-1, Km(Acetoacetate) 0.13 M